irge3 (ZFIN:ZDB-GENE-051212-1)
Organism: Danio rerio
Type: Gene Ontology causal activity model

Annotated activities:
- irge3 has GTP binding [sequence similarity: PMID 16277747]
- irge3 has GTPase activity [sequence similarity: PMID 16277747]